Organism: Homo sapiens
Location: Membrane; Multi-pass membrane protein
General function: Involved in transporter activity
Specific function: Sodium/sulfate cotransporter that mediates sulfate reabsorption in the kidney
Domains: Na_sulph_symp (PF00939)

Associated metabolites
Sodium; Succinic acid (PMID 17139284, 17016423, 11161786)

Gene Ontology
Component: membrane; cell part
Function: transporter activity
Process: establishment of localization; sodium ion transport; monovalent inorganic cation transport; transmembrane transport; transport; cation transport; ion transport

References
PMID 14702039, PMID 11161786

Protein: Solute carrier family 13 member 1 (gene SLC13A1, UniProt Q9BZW2, HMDBP03022, locus 7q31-q32); also called Na(+)/sulfate cotransporter, Renal sodium/sulfate cotransporter, hNaSi-1